# Cytochrome b (UniProt Q3S264, BMDBP01548)

Organism: Bos taurus
Type: enzyme
General function: Energy production and conversion
Specific function: Component of the ubiquinol-cytochrome c reductase complex (complex III or cytochrome b-c1 complex) that is part of the mitochondrial respiratory chain. The b-c1 complex mediates electron transfer from ubiquinol to cytochrome c. Contributes to the generation of a proton gradient across the mitochondrial membrane that is then used for ATP synthesis.

## Associated metabolites
Heme